Microsomal glutathione S-transferase 2 (gene MGST2, UniProt Q99735, HMDBP00821, locus 4q28.3); also called Microsomal GST-2, Microsomal GST-II

Organism: Homo sapiens
Type: enzyme
EC: 2.5.1.18, 1.11.1.-, 4.4.1.20
Location: Multi-pass membrane protein (Potential); Multi-pass membrane protein (Potential); Endoplasmic reticulum membrane; Microsome membrane
General function: Involved in enzyme activator activity
Specific function: Can catalyze the production of LTC4 from LTA4 and reduced glutathione. Can catalyze the conjugation of 1-chloro-2,4-dinitrobenzene with reduced glutathione.
Domains: MAPEG (PF01124)

Reactions:
RX+Glutathione = HX+R-S-glutathione (experimental data)
RX+Glutathione = Halide + R-S-Glutathione (experimental data; R03522)
Naphthalene epoxide + Glutathione = (1R)-Hydroxy-(2R)-glutathionyl-1,2-dihydronaphthalene (experimental data; R07002)
(1S,2R)-Naphthalene 1,2-oxide + Glutathione = (1R)-Glutathionyl-(2R)-hydroxy-1,2-dihydronaphthalene (experimental data; R07003)
(1S,2R)-Naphthalene 1,2-oxide + Glutathione = (1S)-Hydroxy-(2S)-glutathionyl-1,2-dihydronaphthalene (experimental data; R07004)
1-Nitronaphthalene-7,8-oxide + Glutathione = 1-Nitro-7-hydroxy-8-glutathionyl-7,8-dihydronaphthalene (experimental data; R07023)
1-Nitronaphthalene-7,8-oxide + Glutathione = 1-Nitro-7-glutathionyl-8-hydroxy-7,8-dihydronaphthalene (experimental data; R07024)
1-Nitronaphthalene-5,6-oxide + Glutathione = 1-Nitro-5-hydroxy-6-glutathionyl-5,6-dihydronaphthalene (experimental data; R07025)
1-Nitronaphthalene-5,6-oxide + Glutathione = 1-Nitro-5-glutathionyl-6-hydroxy-5,6-dihydronaphthalene (experimental data; R07026)
Bromobenzene-3,4-oxide + Glutathione = 3,4-Dihydro-3-hydroxy-4-S-glutathionyl bromobenzene (experimental data; R07069)
Bromobenzene-2,3-oxide + Glutathione = 2,3-Dihydro-2-S-glutathionyl-3-hydroxy bromobenzene (experimental data; R07070)
Benzo[a]pyrene-4,5-oxide + Glutathione = 4,5-Dihydro-4-hydroxy-5-S-glutathionyl-benzo[a]pyrene (experimental data; R07083)
reaction R07084 (experimental data)
2,2-Dichloroacetaldehyde + Glutathione = S-(2,2-Dichloro-1-hydroxy)ethyl glutathione (experimental data; R07091)
reaction R07092 (experimental data)
reaction R07093 (experimental data)
2-(S-Glutathionyl)acetyl chloride + Glutathione = 2-(S-Glutathionyl)acetyl glutathione + Hydrochloric acid (experimental data; R07094)
reaction R07100 (experimental data)
reaction R07113 (experimental data)
reaction R07116 (experimental data)
reaction R08280 (experimental data)
2,3-Epoxyaflatoxin B1 + Glutathione = Aflatoxin B1exo-8,9-epoxide-GSH (experimental data; R09409)

Pathways:
Chemical carcinogenesis - DNA adducts (map05204); Drug metabolism - cytochrome P450 (map00982); Glutathione metabolism (map00480); Metabolism of xenobiotics by cytochrome P450 (map00980)

Associated metabolites:
Glutathione (PMID 17632548); Sulfate; Water; Hydrochloric acid; Naphthalene epoxide; (1R)-Hydroxy-(2R)-glutathionyl-1,2-dihydronaphthalene; (1S,2R)-Naphthalene 1,2-oxide; (1R)-Glutathionyl-(2R)-hydroxy-1,2-dihydronaphthalene; (1S)-Hydroxy-(2S)-glutathionyl-1,2-dihydronaphthalene; 1-Nitronaphthalene-7,8-oxide; 1-Nitro-7-hydroxy-8-glutathionyl-7,8-dihydronaphthalene; 1-Nitro-7-glutathionyl-8-hydroxy-7,8-dihydronaphthalene; 1-Nitronaphthalene-5,6-oxide; 1-Nitro-5-hydroxy-6-glutathionyl-5,6-dihydronaphthalene; 1-Nitro-5-glutathionyl-6-hydroxy-5,6-dihydronaphthalene; Bromobenzene-3,4-oxide; 3,4-Dihydro-3-hydroxy-4-S-glutathionyl bromobenzene; Bromobenzene-2,3-oxide; 2,3-Dihydro-2-S-glutathionyl-3-hydroxy bromobenzene; Benzo[a]pyrene-4,5-oxide; 4,5-Dihydro-4-hydroxy-5-S-glutathionyl-benzo[a]pyrene; Benzo[a]pyrene-7,8-diol; 7,8-Dihydro-7-hydroxy-8-S-glutathionyl-benzo[a]pyrene; 2,2-Dichloroacetaldehyde; S-(2,2-Dichloro-1-hydroxy)ethyl glutathione; 1,1-Dichloroethylene epoxide; 2-(S-Glutathionyl)acetyl chloride; Chloroacetyl chloride; S-(2-Chloroacetyl)glutathione; 2-(S-Glutathionyl)acetyl glutathione; Trichloroethylene; S-(1,2-Dichlorovinyl)glutathione; 1,2-Dibromoethane; Hydrogen Ion; Glutathione episulfonium ion; Bromide; 2-Bromoacetaldehyde; S-(Formylmethyl)glutathione; Aldophosphamide; 4-Glutathionyl cyclophosphamide; 2,3-Epoxyaflatoxin B1; Aflatoxin B1exo-8,9-epoxide-GSH; 1-Chloro-2,4-dinitrobenzene

Gene Ontology:
Biological process: positive regulation of catalytic activity; xenobiotic metabolic process; response to lipopolysaccharide; response to organic nitrogen; glutathione biosynthetic process; leukotriene biosynthetic process
Cellular component: integral to membrane; nuclear envelope; endoplasmic reticulum membrane; plasma membrane
Component: cell part; integral to membrane; intrinsic to membrane; membrane part
Function: enzyme activator activity; enzyme regulator activity
Molecular function: leukotriene-C4 synthase activity; glutathione transferase activity; glutathione peroxidase activity; enzyme activator activity
Process: oxoacid metabolic process; metabolic process; organic acid metabolic process; cellular metabolic process; carboxylic acid metabolic process; monocarboxylic acid metabolic process; fatty acid metabolic process; unsaturated fatty acid metabolic process; icosanoid metabolic process; leukotriene metabolic process

References:
PMID 15489334, PMID 8703034